SGCE (sarcoglycan, epsilon)
Signalling relations curated in SPIKE. Organism: Homo sapiens.

Member of: Sarcoglycan complex  (complex)
Interacts with: ARIH2 (IP) [PMID 16169070]